A drug

Properties
* Formula: C15H24N2O2. HCl
* Exact mass: 300.1605
* Mol weight: 300.82

Efficacy
* Anesthetic (local)

Targets
* SCN1A
* SCN2A
* SCN3A
* SCN4A
* SCN5A
* SCN8A
* SCN9A
* SCN10A
* SCN11A

Pathways of the targets
* Dopaminergic synapse (hsa04728)

Class
* Neuropsychiatric agent
* DG02030  Anesthetics
* DG01675  Local anesthetic
* DG01674  Esterified local anesthetic

This drug is Tetracaine hydrochloride (JP18/USP).
KEGG drug D00741
Also called: Protocaine hydrochloride (TN)

Classification
* Anatomical Therapeutic Chemical (ATC) classification > C CARDIOVASCULAR SYSTEM > C05 VASOPROTECTIVES > C05A AGENTS FOR TREATMENT OF HEMORRHOIDS AND ANAL FISSURES FOR TOPICAL USE > C05AD Local anesthetics > C05AD02 Tetracaine
* Anatomical Therapeutic Chemical (ATC) classification > D DERMATOLOGICALS > D04 ANTIPRURITICS, INCL. ANTIHISTAMINES, ANESTHETICS, ETC. > D04A ANTIPRURITICS, INCL. ANTIHISTAMINES, ANESTHETICS, ETC. > D04AB Anesthetics for topical use > D04AB06 Tetracaine
* Anatomical Therapeutic Chemical (ATC) classification > N NERVOUS SYSTEM > N01 ANESTHETICS > N01B ANESTHETICS, LOCAL > N01BA Esters of aminobenzoic acid > N01BA03 Tetracaine
* Anatomical Therapeutic Chemical (ATC) classification > S SENSORY ORGANS > S01 OPHTHALMOLOGICALS > S01H LOCAL ANESTHETICS > S01HA Local anesthetics > S01HA03 Tetracaine
* Drug groups > Neuropsychiatric agent > DG02030  Anesthetics > DG01675  Local anesthetic > DG01674  Esterified local anesthetic > DG00296  Tetracaine
* Target-based classification of drugs > Ion channels > Voltage-gated ion channels > Sodium channels > SCN1A
* Target-based classification of drugs > Ion channels > Voltage-gated ion channels > Sodium channels > SCN2A
* Target-based classification of drugs > Ion channels > Voltage-gated ion channels > Sodium channels > SCN3A
* Target-based classification of drugs > Ion channels > Voltage-gated ion channels > Sodium channels > SCN4A
* Target-based classification of drugs > Ion channels > Voltage-gated ion channels > Sodium channels > SCN5A
* Target-based classification of drugs > Ion channels > Voltage-gated ion channels > Sodium channels > SCN8A
* Target-based classification of drugs > Ion channels > Voltage-gated ion channels > Sodium channels > SCN9A
* Target-based classification of drugs > Ion channels > Voltage-gated ion channels > Sodium channels > SCN10A
* Target-based classification of drugs > Ion channels > Voltage-gated ion channels > Sodium channels > SCN11A
* Drugs listed in the Japanese Pharmacopoeia > Chemicals

Comment
* Ester-type
* ATC code: C05AD02 D04AB06 N01BA03 S01HA03
* Chemical structure group: DG00296
* Product (DG00296): D00741<US>
* Product (mixture): D04816<JP>

Cross-references
* CAS: 136-47-0
* PubChem: 7847806
* ChEBI: 9469
* LigandBox: D00741
* NIKKAJI: J139.065A
